hsa-miR-15b-5p
Homo sapiens, miRTarBase

Content: experimentally tested microRNA to target interactions; genes are those of the organism named

Repressed targets with strong evidence (35):
- AGO2 (argonaute RISC catalytic component 2): ELISA, Immunofluorescence, Luciferase reporter assay, qRT-PCR, Western blot; PMID 27208409
- AKT3 (AKT serine/threonine kinase 3): Luciferase reporter assay, qRT-PCR, Western blot (site AAGGUCUCAUGCUGUUGCUGCUA, ACGACGA); PMID 28254819
- AXIN2 (axin 2): Luciferase reporter assay; PMID 21501592
- BAX (BCL2 associated X, apoptosis regulator): Western blot; PMID 27499071
- BCL2 (BCL2 apoptosis regulator): Luciferase reporter assay, qRT-PCR, Western blot, Reporter assay, Reporter assay;Other (site AAUAUCCAAUCCUGUGCUGCUA); Luciferase reporter assay, qRT-PCR, Western blot; qRT-PCR, Western blot; Luciferase reporter assay, qRT-PCR, Western blot, Other, Reporter assay, Reporter assay;Other, HITS-CLIP; PMID 18449891, 23907579, 26884837, 19232449
- CCND1 (cyclin D1): Luciferase reporter assay, QRTPCR, Western blot (site ACAUUUGGUACUACACGACGAU); PMID 24995320
- CCND3 (cyclin D3): Luciferase reporter assay, Microarray, qRT-PCR, Western blot; PMID 26144250
- CCNE1 (cyclin E1): Luciferase reporter assay, qRT-PCR, Western blot (site TGATGAACTGTTTTGTAAGTGCTGCTA, CAGUGUACAAUGCCUUUGAUGAACUGUUUUGUAAGUGCUGCUAU); Luciferase reporter assay; PMID 19135980, 18794849
- CHEK1 (checkpoint kinase 1): Luciferase reporter assay, qRT-PCR, Western blot (site GGUGAA-UAU-A-GUGCUGCUA); PMID 25594541
- COL12A1 (collagen type XII alpha 1 chain): In situ hybridization, Luciferase reporter assay, qRT-PCR, Western blotting (site CUAUGAACAUAGAAUUGCUGCUU); PMID 34233716
- EIF4A1 (eukaryotic translation initiation factor 4A1): Luciferase reporter assay; PMID 16609010
- FOXO1 (forkhead box O1): Luciferase reporter assay, qRT-PCR, Western blot (site TGCTGCT, TGCTATC); Luciferase reporter assay, qRT-PCR, Western blot, microarray (site UGUGUGCAGGUUAUGUGCUGCUG); PMID 24862853, 33519190
- FUT2 (fucosyltransferase 2 (H blood group)): Luciferase reporter assay, qRT-PCR, Western blot (site CAUGGUCCCAAAAGG-GCUGCUAC); PMID 24122375
- HNF1A (HNF1 homeobox A): qRT-PCR, Luciferase reporter assay, Western blot (site UGCUGCU); PMID 24705650
- IFNG (interferon gamma): Luciferase reporter assay, qRT-PCR (site GAGCUGCAGUGACCCCGGGAGGUGCUGCUGAUGGGAGGAG, GAGCUGCAGUGACCCCGGGAGGCAACAACGAUGGGAGGAG); PMID 22379033
- INSR (insulin receptor): Luciferase reporter assay, qRT-PCR, Western blot (site UGCUGCU, UGGACCU); PMID 26179126
- KDR (kinase insert domain receptor): Luciferase reporter assay, qRT-PCR, Western blot; PMID 23688497
- MMP9 (matrix metallopeptidase 9): qRT-PCR, Western blot; PMID 25901555
- MTSS1 (MTSS I-BAR domain containing 1): Luciferase reporter assay, qRT-PCR, Western blot; PMID 25783158
- OIP5 (Opa interacting protein 5): Immunofluorescence, Immunohistochemistry, Luciferase reporter assay, qRT-PCR, Western blot; PMID 28184024
- PEBP4 (phosphatidylethanolamine binding protein 4): Luciferase reporter assay, qRT-PCR, Western blot; PMID 25721211
- PPM1D (protein phosphatase, Mg2+/Mn2+ dependent 1D): Immunofluorescence, Luciferase reporter assay, Western blot (site UUCAAUAACAGAUGGUGCUGCUA); PMID 25092292
- PURA (purine rich element binding protein A): Luciferase reporter assay; PMID 22835829
- RAB1A (RAB1A, member RAS oncogene family): Luciferase reporter assay, qRT-PCR, Western blot; PMID 26023735
- RECK (reversion inducing cysteine rich protein with kazal motifs): Western blot, qRT-PCR, Luciferase reporter assay (site UCUUUAAACCAAUUGCUGCUA); PMID 20154725
- SMAD2 (SMAD family member 2): Western blot; PMID 27499071
- SMURF1 (SMAD specific E3 ubiquitin protein ligase 1): Luciferase reporter assay, qRT-PCR, Western blot (site CUUGUUUUGAAGUAUUGCUGCUA); PMID 24435757
- SOCS3 (suppressor of cytokine signaling 3): qRT-PCR, Western blot; PMID 25888955
- TBR1 (T-box brain transcription factor 1): Western blot; PMID 27499071
- TGFB1 (transforming growth factor beta 1): Western blot; PMID 27499071
- TRIM14 (tripartite motif containing 14): qRT-PCR, Western blot; PMID 28350138
- TRIM29 (tripartite motif containing 29): Luciferase reporter assay (site UCUUCCUCCUGACCCUGCUGCUC, UCUUCCUCCUGACCCUUAGUCGUC); PMID 26872369
- VAMP1 (vesicle associated membrane protein 1): Luciferase reporter assay, Western blotting, qRT-PCR; PMID 32209659
- VEGFA (vascular endothelial growth factor A): ELISA, Luciferase reporter assay (site GGGGAGCTTCAGGACATTGCTGTGC); PMID 18320040
- WEE1 (WEE1 G2 checkpoint kinase): Luciferase reporter assay, qRT-PCR, Western blot (site CCACUGUGGUGGUGUGCUGCUU); PMID 25594541

Tested and not found to be a functional target (1):
- CRIM1 (cysteine rich transmembrane BMP regulator 1): Luciferase reporter assay, qRT-PCR, Western blot; PMID 24435757

Weak evidence from CLASH, PMID 23622248 (162):
- URB2
- DDX5
- H3C15
- VDAC2
- SCCPDH
- CD44 (CD44 molecule (IN blood group))
- TTC1
- FBXO30
- UVSSA
- QARS1
- RNF149
- RPS3
- CYP51A1
- ZNRF1
- TRAPPC1
- CRK
- IFNGR2
- COIL
- TPD52
- GNL3L
- RAB1B
- EDC4
- UBE3B
- ZFAND5
- PPT1
- AGPAT5
- MTMR6
- C5orf15
- PRDX3
- NRIP1
- PIK3C2B (phosphatidylinositol-4-phosphate 3-kinase catalytic subunit type 2 beta)
- NAA30
- APRT
- SERBP1
- FASTKD4
- JAK1
- RPS3A
- TMEM43
- MAP2K4
- WAC
- KMT2C
- TERF2
- RBM27
- TCP1 (t-complex 1)
- ATP6V0E1
- AP4S1
- HSP90AB1 (heat shock protein 90 alpha family class B member 1)
- LSM14A
- CHMP7
- PRPS1
- ETNK1
- SEPTIN2
- NDFIP1
- ITGA6
- TM9SF3
- NAB1
- AIG1
- SYNJ1
- CYBA
- DHX30
- TARDBP
- EIF5B (eukaryotic translation initiation factor 5B)
- RPLP0 (ribosomal protein lateral stalk subunit P0)
- RAE1
- NUP210
- SLC39A14
- AP5S1
- PPP1CB
- HSPA8
- ECHS1
- TMEM63B
- VPS13A
- FADD
- DNAJC5
- TNPO3 (transportin 3)
- STT3B (STT3 oligosaccharyltransferase complex catalytic subunit B)
- POU2F1
- NUP214
- QRICH1 (glutamine rich 1)
- THRA
- PPIL2
- MAPK1
- CLCN6
- CDK4
- PLSCR4
- CHPF
- PTAR1
- FANCC
- ZNF217
- BRAT1 (BRCA1 associated ATM activator 1)
- TANGO6
- UACA
- HNRNPK
- RPL27A
- BTAF1
- FAXC
- TXLNA
- RLIM
- STXBP1
- MCPH1
- FGF5
- B4GALT1
- HNRNPH3
- TSPAN3
- EEF1A1
- BAMBI (BMP and activin membrane bound inhibitor)
- NUP160
- RANBP10
- TGOLN2
- SFT2D1
- FOXK1
- PSMD7
- MYCBP2
- ARID2 (AT-rich interaction domain 2)
- XKR9
- SF3B3
- KMT2D
- PPIL1
- VOPP1
- PPP1CC
- AFDN
- MARCKS
- HNRNPM
- ATP2A2
- PGD
- PPTC7
- MDH1
- MPP1 (MAGUK p55 scaffold protein 1)
- DSG2
- IFIH1
- PHLDB3
- ZCCHC14
- MPHOSPH9
- ATOSA
- PATJ
- DHX37
- CKAP5
- NPM1
- DENR
- PTBP1
- EIF2AK2
- LZTR1
- LTAP1
- TAB2
- PXMP2
- AMMECR1L
- LRRC41 (leucine rich repeat containing 41)
- TCAF2 (TRPM8 channel associated factor 2)
- SUPT3H (SPT3 homolog, SAGA and STAGA complex component)
- SLC1A5
- AIFM2
- LIN28B
- CPOX
- TMC7
- MRPS11
- BEX1 (brain expressed X-linked 1)
- DHFR (dihydrofolate reductase)
- AP2M1
- RPS6
- SMAD7: Luciferase reporter assay, qRT-PCR, Western blot; PMID 24435757
- VPS35
- MESD

Weak evidence from HITS-CLIP, PMID 19536157 (6):
- ADORA3 (adenosine A3 receptor)
- ARHGAP32 (Rho GTPase activating protein 32)
- PPIP5K2 (diphosphoinositol pentakisphosphate kinase 2)
- RAB15 (RAB15, member RAS oncogene family)
- SLC35E2B (solute carrier family 35 member E2B)
- SYNRG (synergin gamma)

Weak evidence from HITS-CLIP, PMID 22473208 (216):
CBX4, KIF23, TECPR2, SPRED1, KLC2, IRF4, TFB1M, CHMP3, TMEM135, PIP4P1, USP3, ENTPD7, ACTR2, NUP50, BSG, VPS26C, PSAT1, SLC25A29, TCF3, PEX13, CDKN1A, DDX3Y, ZBTB5, SRPRA, MIGA1,
ASXL1, NOTCH2, C2orf42, OTUB1, SIRT4, GSK3B, UBE3C, STX17, RPS5, GNB1, TBL1XR1, SLC25A12, CBFA2T3, ZBTB33, EDC3, CREG1, MAPKAPK2, CPEB3, SUN1, POLE4, E2F3, IRAK1BP1, FLOT2, RNPS1, TBPL1,
PNISR, PLAG1, XTBD1, CDC27, EZH1, AKAP11, TBCCD1, PTPRJ, HSPA1B, MYO5A, E2F7, TRAM1, CYLD, LSM11, OGT, FRYL, LRIF1, MINK1, UBE4A, DNAJC9, PCMT1, ACOX1, PRMT2IP, PHC3, KIF5B,
ASH1L, VPS33B, ARIH1, UBE2Q1, LRRC57, NR2C2, RASSF5, TUBB, BTG2, ILRUN, CSDE1, ATG9A, GGA3, PNPO, KIF3B, BHLHE40, RAB40B, TBC1D14, MLLT6, HMGA1, DPP8, VCL, RCOR1, MAFK, ATP13A3,
USP31, LRPPRC, ITPR1, BCL7A, IFT74, SLC25A22, IER2, PEX12, SLC9A6, ZNF622, PDIK1L, N4BP1, TMEM69, CDC25A, STXBP3, MCM3AP-AS1, SHOC2, SCAMP5, TBC1D20, PDCD4, PRKCD, SRPRB, PAFAH1B1, SMAD3, SIK1,
CCNT2, MED11, CDS2, TLK1, TMEM138, TNFSF9, ARCN1, MIB1, POU2AF1, NUCKS1, TIMM13, HYOU1, TLE4, CREBRF, RELT, DICER1, TM9SF2, DCTN5, CUL2, MLXIP, SSRP1, ENTPD1, KLHDC10, ANKRD13B, ETFRF1,
CDV3, SNX11, REXO1, SKI, CDCA4, HAPSTR1, CDC37L1, CYB561A3, TADA2B, PRRC2C, RNH1, WIPI2, LITAF, UBE2Q2, ZNF91, RPS6KA3, TASP1, PPP6C, ARHGAP12, MRPL40, SPTLC1, BTRC, RAB11FIP2, CPEB2, SRPK1,
HMBOX1, CALU, CAMSAP1, RNMT, SLC7A5, ENTPD6, PSKH1, RAP2C, UBN2, NOL4L, GANAB, ARHGDIA, SLC9A1, PANK1, AP3M1, CPNE1, TNRC6B, AFF4, RPL36, GABARAP, RNF138, DMTF1, GRAMD2B, RAD23B, SELENOI,
SUPT16H, TKTL1, TET3, U2SURP, NCOR2, NUFIP2, RNF38, KATNAL1, MTMR4, TMEM109, CDK17, AMER1, RHOV, COP1, PSMB5, GPATCH8

Weak evidence from HITS-CLIP, PMID 23313552 (7):
- HNRNPA1 (heterogeneous nuclear ribonucleoprotein A1)
- HNRNPA1L2 (heterogeneous nuclear ribonucleoprotein A1 like 2)
- MCFD2 (multiple coagulation factor deficiency 2, ER cargo receptor complex subunit)
- NEGR1 (neuronal growth regulator 1)
- OCRL (OCRL inositol polyphosphate-5-phosphatase)
- PPP1R11 (protein phosphatase 1 regulatory inhibitor subunit 11)
- SLCO3A1 (solute carrier organic anion transporter family member 3A1)

Weak evidence from HITS-CLIP, PMID 23706177 (3):
DCAF17, GLP2R, RS1

Weak evidence from HITS-CLIP, PMID 23824327 (10):
- ADRA2B (adrenoceptor alpha 2B)
- ANKMY1 (ankyrin repeat and MYND domain containing 1)
- ANKRD36 (ankyrin repeat domain 36)
- BSPRY (B-box and SPRY domain containing)
- C3orf36 (chromosome 3 putative open reading frame 36)
- CUL3 (cullin 3)
- EIF2B2 (eukaryotic translation initiation factor 2B subunit beta)
- GPRC5A (G protein-coupled receptor class C group 5 member A)
- KLHL40 (kelch like family member 40)
- TRAK1 (trafficking kinesin protein 1)

Weak evidence from HITS-CLIP, PMID 27418678 (1):
ZNF284

Weak evidence from PAR-CLIP, HITS-CLIP, PMID 21572407 (3):
- KPNA3 (karyopherin subunit alpha 3)
- UBR3 (ubiquitin protein ligase E3 component n-recognin 3)
- SOWAHC (sosondowah ankyrin repeat domain family member C)

Weak evidence from PAR-CLIP, PMID 20371350 (54):
PAFAH1B2 MSANTD4 HNRNPA2B1 ZNF391 LANCL1 YWHAH FZD9 MAP3K7 ZBTB16 RAB3IP BAG4 SMDT1 CHMP4B MTFR1L OSBPL3 USP15 PLPBP PHF19 PDIA6 CCDC80 STRADB ARMC12 UBE2H TGFBR3 ACVR2A
CDADC1 GNG12 CBX2 KLHL15 RAPH1 TUBB2A RIF1 AHNAK2 AGO4 CAPZA2 CCDC88C VAV2 NCKAP1 ZFP28 THRAP3 TTLL5 KRT33B TRMT9B CCNT1 PPM1A CMTM4 XKR7 WNK3 DLGAP3 CLEC2D
RASEF MTMR3 SETD1B SCAMP4

Weak evidence from PAR-CLIP, PMID 21572407 (96):
AMOT ANAPC13 AP5Z1 APP ATP5MC3 B3GNT2 BAZ2A BTN3A3 C11orf24 CA8 CACUL1 CANX CCDC83 CCND2 CD2AP CDC42SE2 CLIP4 CLSPN CNKSR3 CREBL2 CRKL CTDSPL CYP26B1 DECR1 DNAJC10
EPM2AIP1 EXT1 FAM229B FASN FBXL20 FCF1 FKBP1A FYRD1 GABPA GALNT1 GNAT1 GOSR1 GPR27 GRB2 GSG1 H2BC21 HCFC2 HIGD1A HOXA10 HOXC8 ITGA2 KANK1 KPNA1 LRRFIP2 LURAP1L
MAP4K2 MBD4 MKX MTHFR OSCAR PAG1 PAK2 PDCD1 PHLPP2 PLEKHA1 PLPP3 PNRC2 POLDIP3 PPP2R5C PRDM4 PRKAA1 PRSS21 PTPRD RAB23 RACGAP1 RALGAPB RPL14 RTN4 RUNX1T1 SALL1
SLC29A1 SSU72 SZRD1 TAF13 TAOK1 TARBP2 TM7SF3 TMEM161B TPM3 UGT2B4 USP48 YIPF6 YRDC YWHAQ ZBTB10 ZDHHC16 ZNF267 ZNF275 ZNF449 ZNF585B ZNF704

Weak evidence from PAR-CLIP, PMID 22012620 (2):
SNTB2, EFNB2

Weak evidence from PAR-CLIP, PMID 22100165 (6):
ASCC1, DMRT2, LUC7L3, SIDT2, TLL1, ZNRF3

Weak evidence from PAR-CLIP, PMID 22291592 (2):
- CD180 (CD180 molecule)
- MATCAP2 (microtubule associated tyrosine carboxypeptidase 2)

Weak evidence from PAR-CLIP, PMID 23446348 (51):
AKR1B10, ASGR2, ATAD5, ATG14, C1orf21, CASK, CBX6, CCNE2, CDK1, CHIC1, DMPK, DYNLL2, ELK4, EN2, FLCN, GABARAPL1, GPR180, HAUS3, HNRNPDL, JARID2, LAMP2, LUZP1, MSL1, NNT, PAGR1,
PHKA1, PI4K2B, PIK3R1, PIM1, PLRG1, POM121C, PPIG, RAMAC, RARB, RCAN3, RIMS3, SBNO1, SESTD1, SLC2A3, SNX16, SRSF1, TMEM100, TMEM245, TRIM35, USP42, YTHDC1, ZBTB34, ZFHX4, ZNF620, ZNF691,
ZNRF2

Weak evidence from PAR-CLIP, PMID 23592263 (58):
- ABCC6 (ATP binding cassette subfamily C member 6)
- ABHD2 (abhydrolase domain containing 2, acylglycerol lipase)
- ABL2 (ABL proto-oncogene 2, non-receptor tyrosine kinase)
- ACTR3B (actin related protein 3B)
- ALDH3B1 (aldehyde dehydrogenase 3 family member B1)
- AMOTL1 (angiomotin like 1)
- ATXN7L3B (ataxin 7 like 3B)
- AVL9 (AVL9 cell migration associated)
- BZW1 (basic leucine zipper and W2 domains 1)
- C1orf226 (chromosome 1 open reading frame 226)
- CARD10 (caspase recruitment domain family member 10)
- CASKIN1 (CASK interacting protein 1)
- CDK6 (cyclin dependent kinase 6)
- CHAC1 (ChaC glutathione specific gamma-glutamylcyclotransferase 1)
- CPSF7 (cleavage and polyadenylation specific factor 7)
- CSNK1E (casein kinase 1 epsilon)
- DOCK11 (dedicator of cytokinesis 11)
- DYRK3 (dual specificity tyrosine phosphorylation regulated kinase 3)
- EFTUD2 (elongation factor Tu GTP binding domain containing 2)
- EIF1AX (eukaryotic translation initiation factor 1A X-linked)
- FGFR4 (fibroblast growth factor receptor 4)
- FURIN (furin, paired basic amino acid cleaving enzyme)
- GNAL (G protein subunit alpha L)
- HDGF (heparin binding growth factor)
- HEYL (hes related family bHLH transcription factor with YRPW motif like)
- HOXA3 (homeobox A3)
- IPPK (inositol-pentakisphosphate 2-kinase)
- IVNS1ABP (influenza virus NS1A binding protein)
- LAMC1 (laminin subunit gamma 1)
- NAA25 (N-alpha-acetyltransferase 25, NatB auxiliary subunit)
- NAPG (NSF attachment protein gamma)
- NFIC (nuclear factor I C)
- NR6A1 (nuclear receptor subfamily 6 group A member 1)
- PDE4D (phosphodiesterase 4D)
- PEDS1 (plasmanylethanolamine desaturase 1)
- PEDS1-UBE2V1 (PEDS1-UBE2V1 readthrough)
- PHYHIP (phytanoyl-CoA 2-hydroxylase interacting protein)
- PISD (phosphatidylserine decarboxylase)
- PNPLA6 (patatin like domain 6, lysophospholipase)
- PRKAR2A (protein kinase cAMP-dependent type II regulatory subunit alpha)
- RBPJ (recombination signal binding protein for immunoglobulin kappa J region)
- REL (REL proto-oncogene, NF-kB subunit)
- RNF168 (ring finger protein 168)
- RUBCN (rubicon autophagy regulator)
- SEC24A (SEC24 homolog A, COPII component)
- SH3BP4 (SH3 domain binding protein 4)
- SLC39A9 (solute carrier family 39 member 9)
- SOCS5 (suppressor of cytokine signaling 5)
- STK38 (serine/threonine kinase 38)
- TFAP2A (transcription factor AP-2 alpha)
- TM4SF1 (transmembrane 4 L six family member 1)
- TOB2 (transducer of ERBB2, 2)
- TPM2 (tropomyosin 2)
- TSC22D2 (TSC22 domain family member 2)
- UBE2V1 (ubiquitin conjugating enzyme E2 V1)
- VSIR (V-set immunoregulatory receptor)
- ZNF367 (zinc finger protein 367)
- ZNF460 (zinc finger protein 460)

Weak evidence from PAR-CLIP, PMID 23708386 (1):
RASSF2

Weak evidence from PAR-CLIP, PMID 24398324 (23):
- DDX3X (DEAD-box helicase 3 X-linked)
- MOB4 (MOB family member 4, phocein)
- ORC4 (origin recognition complex subunit 4)
- ODF2L (outer dense fiber of sperm tails 2 like)
- L2HGDH (L-2-hydroxyglutarate dehydrogenase)
- SREK1 (splicing regulatory glutamic acid and lysine rich protein 1)
- FZD6 (frizzled class receptor 6)
- LRIG2 (leucine rich repeats and immunoglobulin like domains 2)
- USP53 (ubiquitin specific peptidase 53)
- CEP55 (centrosomal protein 55)
- ZCCHC3 (zinc finger CCHC-type containing 3)
- VPS4A (vacuolar protein sorting 4 homolog A)
- HSPE1-MOB4 (HSPE1-MOB4 readthrough)
- HSPA4L (heat shock protein family A (Hsp70) member 4 like)
- SYPL1 (synaptophysin like 1)
- SNRPB2 (small nuclear ribonucleoprotein polypeptide B2)
- ZMAT3 (zinc finger matrin-type 3)
- RPRD2 (regulation of nuclear pre-mRNA domain containing 2)
- DNAJA1 (DnaJ heat shock protein family (Hsp40) member A1)
- PABIR2 (PABIR family member 2)
- RBBP6 (RB binding protein 6, ubiquitin ligase)
- RPS6KB1 (ribosomal protein S6 kinase B1)
- PRICKLE2 (prickle planar cell polarity protein 2)

Weak evidence from PAR-CLIP, PMID 26701625 (18):
- AP2B1 (adaptor related protein complex 2 subunit beta 1)
- AURKAIP1 (aurora kinase A interacting protein 1)
- BCL2L12 (BCL2 like 12)
- CLU (clusterin)
- CLUH (CLUH binding protein of NUMT mRNA)
- DENND6A (DENN domain containing 6A)
- DIAPH1 (diaphanous related formin 1)
- FBXL18 (F-box and leucine rich repeat protein 18)
- GATAD2A (GATA zinc finger domain containing 2A)
- MAP2K3 (mitogen-activated protein kinase kinase 3)
- PLEKHB2 (pleckstrin homology domain containing B2)
- POLR2E (RNA polymerase II, I and III subunit E)
- PPP6R3 (protein phosphatase 6 regulatory subunit 3)
- RPRD1B (regulation of nuclear pre-mRNA domain containing 1B)
- RUSF1 (RUS family member 1)
- SEC61A1 (SEC61 translocon subunit alpha 1)
- SNCG (synuclein gamma)
- WDR13 (WD repeat domain 13)

Weak evidence from PAR-CLIP, PMID 27292025 (6):
CARM1, EPCIP, RFK, JPT2, TXNIP, CD274

Weak evidence from qRT-PCR, PMID 24560946 (1):
- FGF2 (fibroblast growth factor 2)
